Curated chemical-gene interactions, Comparative Toxicogenomics Database
Organism: Homo sapiens

The compound results in decreased expression of protein:
- BCL2, HIF1A (PMID 20670616)

The compound results in increased expression of protein:
- BAD (PMID 20670616)

The compound results in increased activity of protein:
- CASP3 (PMID 20670616)

The compound affects the localization of protein:
- CYCS (PMID 20670616)

The compound results in increased cleavage of protein:
- PARP1 (PMID 20670616)

Interactions in context:
- the compound results in decreased secretion of and results in decreased expression of MMP2 protein (PMID 20670616)
- the compound results in decreased secretion of and results in decreased expression of MMP9 protein (PMID 20670616)

Compound: 3-hydroxylup-20(29)-ene-27,28-dioic acid dimethyl ester (MeSH C554289)
